C8y-C8y:N1a+*-*+O1a:C8y+N5x-C8y+N5x
KEGG reaction class RC01168 (atom-type changes at the reaction centre, the different atoms and the matched atoms)

Substrate-product pairs
* S-Adenosyl-L-homocysteine / S-Inosyl-L-homocysteine
* 1-(4-Amino-2-methylpyrimid-5-ylmethyl)-3-(beta-hydroxyethyl)-2-methylpyridinium bromide / 1-(4-Hydroxy-2-methylpyrimid-5-ylmethyl)-3-(beta-hydroxyethyl)-2-methylpyridinium bromide

Reactions
* S-Adenosyl-L-homocysteine + H2O <=> S-Inosyl-L-homocysteine + Ammonia (R00193)
* 1-(4-Amino-2-methylpyrimid-5-ylmethyl)-3-(beta-hydroxyethyl)-2-methylpyridinium bromide + H2O <=> 1-(4-Hydroxy-2-methylpyrimid-5-ylmethyl)-3-(beta-hydroxyethyl)-2-methylpyridinium bromide + Ammonia (R04641)

Pathways
* Cysteine and methionine metabolism (rn00270)
* Metabolic pathways (rn01100)

Orthologs
* 5-methylthioadenosine/S-adenosylhomocysteine deaminase [EC:3.5.4.31 3.5.4.28] (K12960)
